LPS transferred from LBP carrier to CD14
Signed pathway graph from Reactome. Organism: Homo sapiens.
Genes (2): CD14, LBP

- CD14 activates or gives rise to (+) LPS complexed with secreted CD14; LPS complexed with GPI-anchored CD14; LBP
- LBP complexed with bacterial LPS activates or gives rise to (+) LPS complexed with secreted CD14; LPS complexed with GPI-anchored CD14; LBP